(R)-camphor degradation

Organisms with evidence: Pseudomonas putida
Source: MetaCyc
The source copy stores no step order; order and directions below are inferred from shared metabolites.

Identifier: P601-PWY
Synonyms: (+)-camphor degradation; camphor 2,5 hydroxylating system; D-camphor degradation
Pathway class: Camphor Degradation
Expected taxonomic range: Pseudomonadota
Key reactions: (R)-camphor 5-monooxygenase

Reaction steps:
1. (+)-camphor + 2 reduced putidaredoxin [iron-sulfur] cluster + oxygen + 2 H+ => (+)-exo-5-hydroxycamphor + 2 oxidized putidaredoxin [iron-sulfur] cluster + H2O (EC 1.14.15.1; R541-RXN)
   enzyme: (R)-camphor 5-monooxygenase [Pseudomonas putida], encoded by camC (P00183)
2. (+)-exo-5-hydroxycamphor + NAD+ => H+ + (+)-bornane-2,5-dione + NADH (EC 1.1.1.327; R542-RXN)
   enzyme: 5-exo-hydroxycamphor dehydrogenase [Pseudomonas putida], encoded by camD (P09347)
3. (+)-bornane-2,5-dione + FMNH2 + oxygen => (+)-5-oxo-1,2-campholide + FMN + H2O + H+ (EC 1.14.14.108; R543-RXN)
   enzyme: 2,5-diketocamphane 1,2-monooxygenase [Pseudomonas putida], encoded by camE25-1 (Q6STM1); cofactors: FMN; inhibited by p-hydroxymercuribenzoate, 2,2'-dipyridyl
4. (+)-5-oxo-1,2-campholide => H+ + [(1R)-4,5,5-trimethyl-2-oxocyclopent-3-enyl]acetate (R544-RXN; spontaneous)
5. [(1R)-4,5,5-trimethyl-2-oxocyclopent-3-enyl]acetate + ATP + coenzyme A => [(1R)-2,2,3-trimethyl-5-oxocyclopent-3-enyl]acetyl-CoA + AMP + diphosphate (EC 6.2.1.38; R545-RXN)
   enzyme: (4,5,5-trimethyl-2-oxocyclopent-3-enyl)acetyl-CoA synthase, gene not recorded (protein 2-oxo-Δ3-4,5,5-trimethylcyclopentenyl acetyl coA synthase subunit A + 2-oxo-Δ3-4,5,5-trimethylcyclopentenyl acetyl coA synthase subunit B)
   enzyme: (4,5,5-trimethyl-2-oxocyclopent-3-enyl)acetyl-CoA synthase [Pseudomonas putida], encoded by camF2, camF1
6. H+ + [(1R)-2,2,3-trimethyl-5-oxocyclopent-3-enyl]acetyl-CoA + NADPH + oxygen => [(2R)-3,3,4-trimethyl-6-oxo-3,6-dihydro-1H-pyran-2-yl]acetyl-CoA + NADP+ + H2O (EC 1.14.13.160; R546-RXN)
   enzyme: 2-oxo-Δ3-4,5,5-trimethylcyclopentenyl acetyl coA 1,2-monooxygenase, gene not recorded (protein 2-oxo-Δ3-4,5,5-trimethylcyclopentenyl acetyl coA 1,2-monooxygenase subunit); cofactors: FAD
   enzyme: 2-oxo-delta3-4,5,5-trimethylcyclopentenyl acetyl coA 1,2-monooxygenase [Pseudomonas putida], encoded by camG
7. [(2R)-3,3,4-trimethyl-6-oxo-3,6-dihydro-1H-pyran-2-yl]acetyl-CoA => H+ + Δ2,5-3,4,4-trimethylpimeloyl-CoA (R547-RXN; spontaneous)
8. Δ2,5-3,4,4-trimethylpimeloyl-CoA + 3 coenzyme A + H2O + H+ + an oxidized unknown electron carrier => isobutanoyl-CoA + 3 acetyl-CoA + a reduced unknown electron carrier (RXN-13045)
   no enzyme is linked to this step in the database

Genes (6): camC, camD, camE25-1, camF2, camF1, camG
